Organism: Yersinia pseudotuberculosis serotype O:3 (strain YPIII)

Member: Acyl carrier protein, gene acpP (YPK_1687), UniProt B1JI34
  Location: Cytoplasm
  Function: Carrier of the growing fatty acid chain in fatty acid biosynthesis.
  Evidence for the pathway: by sequence model
Member: Enoyl-[acyl-carrier-protein] reductase [NADH], gene fabV (YPK_4244), UniProt B1JRQ0, EC 1.3.1.9
  a 2,3-saturated acyl-[ACP] + NAD(+) = a (2E)-enoyl-[ACP] + NADH + H(+) [RHEA:10240]
  Function: Involved in the final reduction of the elongation cycle of fatty acid synthesis (FAS II). Catalyzes the reduction of a carbon-carbon double bond in an enoyl moiety that is covalently linked to an acyl carrier protein (ACP).
  Evidence for the pathway: by sequence model

Pathway: fatty acid biosynthesis (lipid metabolism) in Yersinia pseudotuberculosis serotype O:3 (strain YPIII).
